gibberellin inactivation II (methylation)

Organisms with evidence: Arabidopsis thaliana, Lygodium circinatum
Source: PlantCyc 17.0

Identifier: PWY-6477
Pathway class: Gibberellin Degradation; Gibberellin Inactivation; Metabolic Clusters
Linked pathways: gibberellin A9 -> gibberellin biosynthesis I (non C-3, non C-13 hydroxylation); gibberellin A34 -> gibberellin inactivation I (2β-hydroxylation); gibberellin A4 -> gibberellin biosynthesis I (non C-3, non C-13 hydroxylation); gibberellin A20 -> gibberellin biosynthesis III (early C-13 hydroxylation)
Expected taxonomic range: Viridiplantae
References: PMID 17220201, 5638147, 12475622, 12226326, 19560174, 16193045

Summary:
General Background At the time of this review, over 130 fully characterized gibberellins (starting with GA1 [PMID 5638147]) have been identified in more than a hundred vascular plant species, seven bacteria and seven fungi [PMID 11986764]. Of these gibberellins only a few have biological activity. Many of the GAs identified early in the history of the discovery of these hormones are the ones which possess the highest biological activity. These include GA1, GA3, GA4, GA5, GA6 and GA7. GA1 is the most active GA for stem elongation in Zea mays and Pisum sativum, while GA4 is the most active GA in Cucurbitaceae and in Arabidopsis thaliana. GA3 (gibberellic acid), on the other hand, has been identified in more than 40 plants and is the major GA in the fungus Gibberella fujikuroi. GA3 is used commercially to promote seed germination, stem elongation and fruit growth [PMID 12475622]. Gibberellins are diterpenes which, in higher plants, are synthesized in the plastids from glyceraldehyde-3-phosphate and pyruvate via the isopentenyl diphosphate (IPP). They all have either 19 or 20 carbon units grouped into either four or five ring systems (see C20 skeleton and C19 skeleton, respectively). Active gibberellins show many physiological effects, each depending on the type of gibberellin present as well as the species of plant. Some of the physiological processes stimulated by gibberellins are: i) stimulation of stem elongation by stimulating cell division and elongation, ii) stimulation of bolting/flowering in response to long days, iii) interruption of seed dormancy in plants requiring stratification or light to induce germination, iv) stimulation of enzyme production (α-amylases) in germinating cereal grains for mobilization of seed reserves, v) induction of maleness in dioecious flowers (sex expression), vi) parthenocarpic (seedless) fruit development, and vii) delay of senescence in leaves and citrus fruits. Given the important roles that GAs play in plant growth and development, several levels of regulation are used to carefully control the level and types of bioactive GAs present in various tissues. Direct chemical modifications to gibberellins including oxidation (see gibberellin inactivation I (2β-hydroxylation), ([PMID 12481092, 10200325], et al.)), epoxidation (see gibberellin inactivation III (epoxidation)) and methylation (this pathway) [PMID 17220201] may be used to reduce the levels of bioactive GAs. About This Pathway Gibberellin methylation is believed to inactivate bioactive GAs and to lead to their further catabolism [PMID 17220201]. The existence of this pathway is supported by the identification of two enzymes from Arabidopsis, GAMT1 and GAMT2, that can catalyze GA methylation in vitro [PMID 17220201]. Although no methylated forms of GA have been detected in Arabidopsis plants to date, over-expression of the enzymes reduced the levels of active GAs while a gamt1 gamt2 double mutant had elevated levels of bioactive GAs arguing that these enzymes do play a role in gibberellin metabolism in vivo. In addition, there is evidence for the existence of methylated GAs as these have been observed in at least one plant species, namely, the fern Lygodium circinatum [PMID 12226326]. Although gibberellins are produced by a number of fungi (for example, see gibberellin biosynthesis IV (Gibberella fujikuroi)) and bacteria, there is no evidence to date of GA methyl ester formation in these species, and it may be unlikely to occur in organisms where GA does not play a role as an endogenous signaling molecule that needs to be selectively inactivated [PMID 19560174]. Several lines of evidence suggest that GA methyl esters are not biologically active. Importantly, direct application of exogenous GA methyl esters are not nearly as effective at inducing GA-mediated biological responses as non-methylated GAs in several plant species including Arabidopsis thaliana [PMID 9701576]. In addition, the putative GA receptor in rice, GID1, does not bind to GA methyl esters significantly [PMID 16193045]. On the other hand, in some assays, methyl or dimethyl-GAs appear to cause biological responses [PMID 12226326]. It is possible that specific GA methyl esters will have different biological activities in different species. The role of GA methylation in various plant processes will also depend on the tissues and organs in which this process occurs. In Arabidopsis, expression of the two GA carboxymethyl transferases is largely limited to siliques during the later stages of development indicating that methylation of GAs might play a limited role in other GA-regulated processes that occur in other organs or in different developmental stages [PMID 17220201]. Additional studies on different plant species will reveal if expression during seed development is a generalized trend or if this expression pattern is limited to Arabidopsis thaliana. Several other plant hormones including jasmonic acid and salicylic acid may be reversibly methylated and later demethylated to be reactivated. There is no evidence to date that GA methyl esters can be cleaved by methylesterases, but, it is interesting to note that the GID1 receptor in rice is part of the superfamily that includes the methyl salicylate and methyl jasmonate methylesterases [PMID 17220201, 16193045].

Reaction steps:
1. S-adenosyl-L-methionine + gibberellin A20 => methyl gibberellin A20 + S-adenosyl-L-homocysteine (EC 2.1.1; RXN-11360)
   enzyme: GA20 carboxyl methyltransferase [Arabidopsis thaliana], encoded by GAMT1 (AT4G26420); evidence: PMID 17220201. Note: The GAMT1 enzyme, a member of the SABATH family of carboxyl methyltransferases, is involved in methylating several gibberellins (GAs) that belong to an important class of plant hormones. In vitro experiments demonstrate that this enzyme can add a methyl group to the free carboxyl group at position 7 on gibberellins that are hydroxylated at position C13 (such as gibberellin A20) and those that are not (such as gibberellin A4). It has its lowest Km with gibberellin A4, but it also appears to work well with gibberellin A9, and has only a slightly lower Kcat / Km with this substrate. GAMT1 transcript expression is largely limited to the later stages of silique development in Arabidopsis plants, indicating that this enzyme may be active during seed development. Mutant analyses confirm an in vivo role for GAMT1 in gibberellin metabolism. Plants over-expressing GAMT1 have reduced levels of C-13 hydroxylated and non-hydroxylated GAs, and they are dwarfed and largely sterile, consistent with reduced levels of endogenous GAs. In addition, a double mutant that lacks GAMT1 and its close homolog GAMT2 has elevated levels of bioactive gibberellin A4 and gibberellin A1 in its siliques. Althought the GAMT1 and GAMT2 proteins are quite similar (59% amino acid identity), it is possible that they play specialized roles in planta. For instance, Arabidopsis plants over-expressing the GAMT1 gene had a more pronounced reduction in the level of a greater number of different gibberellins than plants over-expressing GAMT2.
2. S-adenosyl-L-methionine + gibberellin A34 => methyl gibberellin A34 + S-adenosyl-L-homocysteine (EC 2.1.1; RXN-11384)
   enzyme: GA4 carboxyl methyltransferase [Arabidopsis thaliana], encoded by GAMT2 (AT5G56300); evidence: PMID 17220201. Note: The GAMT2 enzyme, a member of the SABATH family of carboxyl methyltransferases, is involved in methylating several gibberellins (GAs) that belong to an important class of plant hormones. In vitro experiments demonstrate that this enzyme can add a methyl group to the free carboxyl group at position 7 on gibberellins that are hydroxylated at position C13 (such as gibberellin A1) and those that are not (such as gibberellin A4). It has its lowest Km with gibberellin A9, but it also appears to work well with gibberellin A4 and has a lower Kcat / Km with this substrate It also had a high level of activity with GA34. GAMT2 transcript expression is largely limited to the later stages of silique development in Arabidopsis plants, indicating that this enzyme may be active during seed development. Mutant analyses confirm an in vivo role for GAMT2 in gibberellin metabolism. Plants over-expressing GAMT2 have reduced levels of the bioactive gibberellin A4, and they are dwarfed and largely sterile, consistent with reduced levels of endogenous GAs. In addition, a double mutant that lacks GAMT2 and its close homolog GAMT1 has elevated levels of bioactive gibberellin A4 and gibberellin A1 in its siliques. Althought the GAMT1 and GAMT2 proteins are quite similar (59% amino acid identity), it is possible that they play specialized roles in planta. For instance, Arabidopsis plants over-expressing the GAMT1 gene had a more pronounced reduction in the level of a greater number of different gibberellins than plants over-expressing GAMT2.
3. S-adenosyl-L-methionine + gibberellin A9 => methyl gibberellin A9 + S-adenosyl-L-homocysteine (EC 2.1.1.275; RXN-11358)
   enzyme: GA9 carboxyl methyltransferase [Arabidopsis thaliana], encoded by GAMT2 (AT5G56300); evidence: PMID 17220201. Note: The GAMT2 enzyme, a member of the SABATH family of carboxyl methyltransferases, is involved in methylating several gibberellins (GAs) that belong to an important class of plant hormones. In vitro experiments demonstrate that this enzyme can add a methyl group to the free carboxyl group at position 7 on gibberellins that are hydroxylated at position C13 (such as gibberellin A1) and those that are not (such as gibberellin A4). It has its lowest Km with gibberellin A9, but it also appears to work well with gibberellin A4 and has a lower Kcat / Km with this substrate It also had a high level of activity with GA34. GAMT2 transcript expression is largely limited to the later stages of silique development in Arabidopsis plants, indicating that this enzyme may be active during seed development. Mutant analyses confirm an in vivo role for GAMT2 in gibberellin metabolism. Plants over-expressing GAMT2 have reduced levels of the bioactive gibberellin A4, and they are dwarfed and largely sterile, consistent with reduced levels of endogenous GAs. In addition, a double mutant that lacks GAMT2 and its close homolog GAMT1 has elevated levels of bioactive gibberellin A4 and gibberellin A1 in its siliques. Althought the GAMT1 and GAMT2 proteins are quite similar (59% amino acid identity), it is possible that they play specialized roles in planta. For instance, Arabidopsis plants over-expressing the GAMT1 gene had a more pronounced reduction in the level of a greater number of different gibberellins than plants over-expressing GAMT2.
   enzyme: GA9 carboxyl methyltransferase [Arabidopsis thaliana], encoded by GAMT1 (AT4G26420); evidence: PMID 17220201. Note: The GAMT1 enzyme, a member of the SABATH family of carboxyl methyltransferases, is involved in methylating several gibberellins (GAs) that belong to an important class of plant hormones. In vitro experiments demonstrate that this enzyme can add a methyl group to the free carboxyl group at position 7 on gibberellins that are hydroxylated at position C13 (such as gibberellin A20) and those that are not (such as gibberellin A4). It has its lowest Km with gibberellin A4, but it also appears to work well with gibberellin A9, and has only a slightly lower Kcat / Km with this substrate. GAMT1 transcript expression is largely limited to the later stages of silique development in Arabidopsis plants, indicating that this enzyme may be active during seed development. Mutant analyses confirm an in vivo role for GAMT1 in gibberellin metabolism. Plants over-expressing GAMT1 have reduced levels of C-13 hydroxylated and non-hydroxylated GAs, and they are dwarfed and largely sterile, consistent with reduced levels of endogenous GAs. In addition, a double mutant that lacks GAMT1 and its close homolog GAMT2 has elevated levels of bioactive gibberellin A4 and gibberellin A1 in its siliques. Althought the GAMT1 and GAMT2 proteins are quite similar (59% amino acid identity), it is possible that they play specialized roles in planta. For instance, Arabidopsis plants over-expressing the GAMT1 gene had a more pronounced reduction in the level of a greater number of different gibberellins than plants over-expressing GAMT2.
4. S-adenosyl-L-methionine + gibberellin A4 => methyl gibberellin A4 + S-adenosyl-L-homocysteine (EC 2.1.1.276; RXN-11359)
   enzyme: GA4 carboxyl methyltransferase [Arabidopsis thaliana], encoded by GAMT2 (AT5G56300); evidence: PMID 17220201. Note: The GAMT2 enzyme, a member of the SABATH family of carboxyl methyltransferases, is involved in methylating several gibberellins (GAs) that belong to an important class of plant hormones. In vitro experiments demonstrate that this enzyme can add a methyl group to the free carboxyl group at position 7 on gibberellins that are hydroxylated at position C13 (such as gibberellin A1) and those that are not (such as gibberellin A4). It has its lowest Km with gibberellin A9, but it also appears to work well with gibberellin A4 and has a lower Kcat / Km with this substrate It also had a high level of activity with GA34. GAMT2 transcript expression is largely limited to the later stages of silique development in Arabidopsis plants, indicating that this enzyme may be active during seed development. Mutant analyses confirm an in vivo role for GAMT2 in gibberellin metabolism. Plants over-expressing GAMT2 have reduced levels of the bioactive gibberellin A4, and they are dwarfed and largely sterile, consistent with reduced levels of endogenous GAs. In addition, a double mutant that lacks GAMT2 and its close homolog GAMT1 has elevated levels of bioactive gibberellin A4 and gibberellin A1 in its siliques. Althought the GAMT1 and GAMT2 proteins are quite similar (59% amino acid identity), it is possible that they play specialized roles in planta. For instance, Arabidopsis plants over-expressing the GAMT1 gene had a more pronounced reduction in the level of a greater number of different gibberellins than plants over-expressing GAMT2.
   enzyme: GA4 carboxyl methyltransferase [Arabidopsis thaliana], encoded by GAMT1 (AT4G26420); evidence: PMID 17220201. Note: The GAMT1 enzyme, a member of the SABATH family of carboxyl methyltransferases, is involved in methylating several gibberellins (GAs) that belong to an important class of plant hormones. In vitro experiments demonstrate that this enzyme can add a methyl group to the free carboxyl group at position 7 on gibberellins that are hydroxylated at position C13 (such as gibberellin A20) and those that are not (such as gibberellin A4). It has its lowest Km with gibberellin A4, but it also appears to work well with gibberellin A9, and has only a slightly lower Kcat / Km with this substrate. GAMT1 transcript expression is largely limited to the later stages of silique development in Arabidopsis plants, indicating that this enzyme may be active during seed development. Mutant analyses confirm an in vivo role for GAMT1 in gibberellin metabolism. Plants over-expressing GAMT1 have reduced levels of C-13 hydroxylated and non-hydroxylated GAs, and they are dwarfed and largely sterile, consistent with reduced levels of endogenous GAs. In addition, a double mutant that lacks GAMT1 and its close homolog GAMT2 has elevated levels of bioactive gibberellin A4 and gibberellin A1 in its siliques. Althought the GAMT1 and GAMT2 proteins are quite similar (59% amino acid identity), it is possible that they play specialized roles in planta. For instance, Arabidopsis plants over-expressing the GAMT1 gene had a more pronounced reduction in the level of a greater number of different gibberellins than plants over-expressing GAMT2.

Genes (2): GAMT1, GAMT2
